Caption: The synthesis pathway of IDD-1040.
Paper: A Novel Paclitaxel Conjugate with Higher Efficiency and Lower Toxicity: A New Drug Candidate for Cancer Treatment. Mizied Falah, et al. Int J Mol Sci. 2019 Oct;20(19):4965. PMC6801939, F10
Pathway figure: The synthesis pathway of IDD-1040
